E3 ubiquitin ligase: CBLB (Cbl proto-oncogene B)
Species: Homo sapiens
Database: UbiBrowser, known E3 ligase substrates
Description: E3 family: RING

Substrates (13):
- CBLB (Cbl proto-oncogene B): PMID 11375397
- CD247 (CD247 molecule): PMID 20637659
- EGFR (epidermal growth factor receptor): The Cbl family of ubiquitin ligases (Cbl, Cbl-b, and Cbl-c) targets the activated EGFR for degradation; PMID 16702950
- exoT: PMID 22199232
- IRS1 (insulin receptor substrate 1): PMID 23187081
- NLRP3 (NLR family pyrin domain containing 3): Cbl-b binds to the K63-ubiquitin chains attached to the NLRP3 leucine-rich repeat domain (LRR) via its ubiquitin-associated region (UBA) and then targets NLRP3 at K496 for K48-linked ubiquitination and proteasome-mediated degradation; PMID 31999304
- PDGFRA (platelet derived growth factor receptor alpha): Here, we provide evidence that intraflagellar transport protein 20 (IFT20) interacts with E3 ubiquitin ligases c-Cbl and Cbl-b and is required for Cbl-mediated ubiquitination and internalization of PDGFRalpha for feedback inhibition of receptor signaling; PMID 29237719
- PIK3R1 (phosphoinositide-3-kinase regulatory subunit 1): PMID 11087752
- PIK3R2 (phosphoinositide-3-kinase regulatory subunit 2): PMID 11087752
- PLCG1 (phospholipase C gamma 1): Ubiquitinated by CBLB in activated T-cells (By similarity)
- SH3KBP1 (SH3 domain containing kinase binding protein 1): PMID 22199232
- SRC (SRC proto-oncogene, non-receptor tyrosine kinase): Cbl-b also targets active Src for degradation in cells, and Nedd4 similarly reverses Cbl-mediated Src degradation; PMID 12907674
- SYK (spleen associated tyrosine kinase): Cbl-b negatively regulates B cell antigen receptor signaling in mature B cells through ubiquitination of the tyrosine kinase Syk; PMID 12771181
